Reaction: 1 2 Diacylglycerol (yeast specific) + 100 phosphate = Phosphatidate (yeast specific) + 100 H2O
Not balanced or not checked.

The same reaction in each source database:
- BiGG: Phosphate + 0.01 1 2 Diacylglycerol  yeast specific C3540H6644O500 = H2O H2O + 0.01 Phosphatidate  yeast specific C3540H6544O800P100

Names: Diacylglycerol pyrophosphate phosphatase (yeast specific)

Source identifiers: BiGG DAGPYP_SC
MetaNetX MNXR142722
